# Bocidelpar (USAN)
KEGG drug D12242

## Properties
* Formula: C25H27F3N2O3
* Exact mass: 460.1974
* Mol weight: 460.49

## Efficacy
* Peroxisome proliferator-activated receptor (PPAR) delta agonist

## Targets
* NR1C3 (PPARG)

## Pathways of the targets
* PPAR signaling pathway (hsa03320)
* AMPK signaling pathway (hsa04152)

## Classification
* Target-based classification of drugs > Nuclear receptors > Thyroid hormone like receptors > Peroxisome proliferator-activated receptor (PPAR) > NR1C3 (PPARG)

## Comment
* Treatment of Duchenne muscular dystrophy and primary mitochondrial myopathy
* Chemical structure group: DG03197

## Cross-references
* CAS: 2095128-20-2
* PubChem: 497620655
* PDB-CCD: 1KF[PDBj]
